Organism: Mus musculus
Assembly: Heterodimer

Components:
- Bid (BH3-interacting domain death agonist, UniProt P70444), 1 copy
- Bcl2l1 (Bcl-2-like protein 1, UniProt Q64373-1), 1 copy

Evidence: biological system reconstruction evidence based on orthology evidence used in manual assertion (ECO:0005544)
References: PMID 14634621

Complex: BID:BCL-XL complex
Complex Portal accession: CPX-2037
Also called: BID:BCL-XL; BID:BCLXL; BCL-XL:BID; BCLXL:BID

BH3 domain-containing BID interacts with BCL-XL. BCL-XL inhibits BID-induced cytochrome C leakage from mitochondria without ameliorating BID processing or tBID translocation to mitochondria.

Gene Ontology: BID-BCL-xl complex (GO:1990346); negative regulation of apoptotic process (GO:0043066)